Pathway figure: Mechanisms involved in hypoxia-induced systemic hypertension
Paper: Relationships between Vascular Oxygen Sensing Mechanisms and Hypertensive Disease Processes. Sachin A. Gupte, et al. Hypertension. ;60(2):269-275. PMC3401320, F2

Caption: Potential mechanisms involved in hypoxia-induced systemic hypertension. Increased NADPH oxidase (NOX)- and mitochondria (mito)-derived ROS stimulated by intermittent decreases in pO2 in multiple systems is speculated to be associated with sleep apnea in humans. Placental hypoxia-induced ROS generation also appears to promote preeclampsia. Increases in vascular smooth muscle calcium and activation of Rho kinase by various factors and cytokines released during hypoxia could be a common pathway leading to vasoconstriction and hypertension. Additionally, we speculate loss of NO derived from NOS leading to decreased activation of PKG may influence vascular smooth muscle contractile phenotype protein expression and remodeling which contribute to increases in systemic blood pressure.
